dZTP biosynthesis (MetaCyc pathway; reactions matched in BKMS-react)

- 2-amino-2'-deoxyadenylo-succinate synthase (EC 6.3.4.25): ATP + dGMP + L-aspartate = ADP + phosphate + 2-amino-2'-deoxy-N6-[(2S)-succino]adenylate
   note: natural substrates
   ids: MetaCyc RXN-22496; BRENDA BR53324
-  (EC 3.6.1); dUTP diphosphatase (EC 3.6.1.23) [Homo sapiens DUT; Mus musculus Dut; Saccharomyces cerevisiae S288C DUT1; Escherichia coli K-12 dut, nudI; Arabidopsis thaliana DUT; Bacillus subtilis subsp. subtilis str. 168 yncF, yosS]; 8-oxo-dGTP diphosphatase (EC 3.6.1.55) [Escherichia coli K-12 mutT; Arabidopsis thaliana NUDT1; Bacillus subtilis subsp. subtilis str. 168 mutT, ytkD]; 2-hydroxy-dATP diphosphatase (EC 3.6.1.56) [Homo sapiens NUDT1; Mus musculus Nudt1; Saccharomyces cerevisiae S288C PCD1]; (d)CTP diphosphatase (EC 3.6.1.65) [Escherichia coli K-12 nudG]; ATP diphosphatase (EC 3.6.1.8) [Escherichia coli K-12 mazG]; nucleotide diphosphatase (EC 3.6.1.9) [Homo sapiens ASMTL, ENPP1, ENPP3, NUDT15; Mus musculus Enpp1, Enpp3, Nudt15; Saccharomyces cerevisiae S288C NPP1, NPP2, YOR111W; Escherichia coli K-12 yhdE, nudI; Bacillus subtilis subsp. subtilis str. 168 maf];  (EC 3.6.1.M7): dGTP + H2O = dGMP + diphosphate
   note: natural substrates
   ids: KEGG R01855; MetaCyc RXN0-385; SABIO-RK 302; BRENDA BS141253
- adenylosuccinate lyase (EC 4.3.2.2) [Homo sapiens ADSL; Mus musculus Adsl; Saccharomyces cerevisiae S288C ADE13; Escherichia coli K-12 purB; Bacillus subtilis subsp. subtilis str. 168 purB]: N6-Succino-2-amino-2'-deoxyadenylate <=> dZMP + Fumarate
   note: natural substrates
   ids: MetaCyc RXN-22497
- guanylate kinase (EC 2.7.4.8) [Homo sapiens GUK1; Mus musculus Guk1; Saccharomyces cerevisiae S288C GUK1; Escherichia coli K-12 gmk; Arabidopsis thaliana GK-1, GK-2, GK3; Bacillus subtilis subsp. subtilis str. 168 gmk]: dZMP + ATP <=> dZDP + ADP
   note: natural substrates
   ids: MetaCyc RXN-22498
- nucleoside-diphosphate kinase (EC 2.7.4.6) [Homo sapiens CMPK2, AK1, AK4, AK5, AK7, AK8, AK9, CMPK1, NME6, NME1, NME2, NME3; Mus musculus Cmpk2, Ak1, Ak4, Ak5, Ak7, Ak8, Ak9, Cmpk1, Nme6, Nme1, Nme2, Nme3; Saccharomyces cerevisiae S288C YNK1; Escherichia coli K-12 ndk; Arabidopsis thaliana NDK1, NDPK2, NDPK3, NDK4, At1g17410; Bacillus subtilis subsp. subtilis str. 168 ndk]: dZDP + ATP <=> dZTP + ADP
   note: natural substrates
   ids: MetaCyc RXN-22499
Gene names in square brackets are Swiss-Prot proteins with that EC number.